Pathway: L-phenylalanine degradation
Organism: Danio rerio (Zebrafish) (Brachydanio rerio)

Class: Amino-acid degradation

Sub-pathway: acetoacetate and fumarate from L-phenylalanine
Step 3 of 6: 4-hydroxyphenylpyruvate dioxygenase a, gene hpda, UniProt Q6TGZ5, EC 1.13.11.27, 2.1.1.348
  3-(4-hydroxyphenyl)pyruvate + O2 => homogentisate + CO2 [RHEA:16189]
  an adenosine in mRNA + S-adenosyl-L-methionine = an N(6)-methyladenosine in mRNA + S-adenosyl-L-homocysteine + H(+) [RHEA:55584]
  Cofactors: Fe(2+)
  Location: Cytoplasm. Endoplasmic reticulum membrane; Peripheral membrane protein. Golgi apparatus membrane; Peripheral membrane protein. Nucleus
  Function: Catalyzes the conversion of 4-hydroxyphenylpyruvic acid to homogentisic acid, one of the steps in tyrosine catabolism. In addition may act as a N6-methyltransferase that methylates adenosine residues at the N(6) position of some RNAs.
